MNXR112539: reaction in the MetaNetX namespace

Reaction: 5,6,7,8-tetrahydromethanopterin (MNXM1103753) + acetyl-CoA (MNXM1104266) = 5-methyl-5,6,7,8-tetrahydromethanopterin (MNXM1103787) + CO (MNXM726637) + CoA (MNXM727276)
Mass and charge balanced.
Compounds:
- 5,6,7,8-tetrahydromethanopterin (MNXM1103753; chebi:58103), C30H42N6O16P, charge -3, SMILES C[C@@H]1NC2=C(N[C@H]1[C@@H](C)NC1=CC=C(C[C@H](O)[C@H](O)[C@H](O)CO[C@H]3O[C@H](COP(=O)([O-])O[C@@H](CCC(=O)[O-])C(=O)[O-])[C@@H](O)[C@H]3O)C=C1)C(=O)NC(N)=N2
- acetyl-CoA (MNXM1104266; chebi:57288), C23H34N7O17P3S, charge -4, SMILES CC(=O)SCCNC(=O)CCNC(=O)[C@H](O)C(C)(C)COP(=O)([O-])OP(=O)([O-])OC[C@H]1O[C@@H](N2C=NC3=C2N=CN=C3N)[C@H](O)[C@@H]1OP(=O)([O-])[O-]
- 5-methyl-5,6,7,8-tetrahydromethanopterin (MNXM1103787; chebi:58116), C31H44N6O16P, charge -3, SMILES C[C@@H]1NC2=C(C(=O)NC(N)=N2)N(C)[C@H]1[C@@H](C)NC1=CC=C(C[C@H](O)[C@H](O)[C@H](O)CO[C@H]2O[C@H](COP(=O)([O-])O[C@@H](CCC(=O)[O-])C(=O)[O-])[C@@H](O)[C@H]2O)C=C1
- CO (MNXM726637; chebi:17245), CO, charge 0, SMILES [C-]#[O+]
- CoA (MNXM727276; chebi:57287), C21H32N7O16P3S, charge -4, SMILES CC(C)(COP(=O)([O-])OP(=O)([O-])OC[C@H]1O[C@@H](N2C=NC3=C2N=CN=C3N)[C@H](O)[C@@H]1OP(=O)([O-])[O-])[C@@H](O)C(=O)NCCC(=O)NCCS

The same reaction in each source database:
- KEGG R09096: Acetyl-CoA + 5,6,7,8-Tetrahydromethanopterin <=> CoA + 5-Methyl-5,6,7,8-tetrahydromethanopterin + CO
